Schematic of the VEGF-A/NRP1 signaling pathway to promote cancer cell proliferation
VEGF-A/NRP1 stimulates GIPC1 and Syx complex formation to promote RhoA activation and proliferation in skin cancer cells. Ayumi Yoshida, et al. Biol Open. 2015 Sep 15;4(9):1063-1076. PMC4582117, F8

Schematic of the VEGF-A/NRP1 signaling pathway to promote cancer cell proliferation. Schematic of a new pathway of NRP1 signals leading to the proliferation of cancer cells. Cancer cell-secreted VEGF-A binds to NRP1 in an autocrine manner and stimulates complex formation by GIPC1, a scaffold protein, and Syx, RhoGEF, via the NRP1 cytoplasmic region. The GIPC1/Syx complex increases the activation of RhoA in order to induce the degradation of p27 and consequently promotes cancer cell proliferation.

Automatic matches of the figure's words to Homo sapiens gene names (unchecked): NRP1, GIPC1, RHOA
